Organism: Escherichia coli K-12 MG1655
General function: proteolysis

Gene Ontology
Function: ATP-dependent peptidase activity; chlorophyll biosynthetic process; magnesium chelatase activity; photosynthesis; proteolysis

Protein: Uncharacterized protein YifB (yifB, b3765, UniProt P22787)